Phosphatidylethanolamine biosynthesis in Rickettsia bellii (strain OSU 85-389)

Class: Phospholipid metabolism

Sub-pathway: phosphatidylethanolamine from CDP-diacylglycerol
Step 2 of 2: Phosphatidylserine decarboxylase proenzyme, gene psd (A1I_03810), UniProt A8GW88, EC 4.1.1.65
  a 1,2-diacyl-sn-glycero-3-phospho-L-serine + H(+) = a 1,2-diacyl-sn-glycero-3-phosphoethanolamine + CO2 [RHEA:20828]
  Cofactors: pyruvate
  Location: Cell membrane; Peripheral membrane protein
  Evidence for the pathway: by sequence model
